PAC10 (SGD:S000003310)
Organism: Saccharomyces cerevisiae S288C
Type: Gene Ontology causal activity model

Annotated activities:
- PAC10 acts in tubulin complex assembly [PMID 9611197]
- PAC10 has tubulin binding [PMID 9463374]
Other statements:
- PAC10 (located in cytoplasm) [PMID 9463374]
- PAC10 (part of prefoldin complex) [PMID 9463374]